[Dihydrolipoyllysine-residue (2-methylpropanoyl)transferase] S-(2-methylpropanoyl)dihydrolipoyllysine (cpd19173) in ModelSEED biochemistry

formula C12H22NO2RS2, charge 0; SMILES *NC(=O)CCCCC(S)CCSC(=O)C(C)C

Synonyms: Enzyme N6-(S-[2-methylpropanoyl]dihydrolipoyl)lysine; S-(2-Methylpropanoyl)-dihydrolipoamide-E; S-(2-Methylpropionyl)-dihydrolipoamide-E

KEGG C15977

Formed in:
- H+ + 3-Methyl-2-oxobutanoate + Enzyme N6-(lipoyl)lysine <=> CO2 + [Dihydrolipoyllysine-residue (2-methylpropanoyl)transferase] S-(2-methylpropanoyl)dihydrolipoyllysine (rxn39308)
- Isobutyryl-CoA + Enzyme N6-(dihydrolipoyl)lysine <=> CoA + [Dihydrolipoyllysine-residue (2-methylpropanoyl)transferase] S-(2-methylpropanoyl)dihydrolipoyllysine (rxn39350)
- 2-Methyl-1-hydroxypropyl-TPP + Enzyme N6-(lipoyl)lysine <=> TPP + [Dihydrolipoyllysine-residue (2-methylpropanoyl)transferase] S-(2-methylpropanoyl)dihydrolipoyllysine (rxn39826)